The Citrate-Mg2+:H+ (CitM) Citrate-Ca2+:H+ (CitH) Symporter (CitMHS) Family (TC 2.A.11)

Transporter Classification Database family. Class 2: Electrochemical Potential-driven Transporters; subclass 2.A: Porters (uniporters, symporters, antiporters). Superfamily: IT Superfamily.

The Citrate-Mg2+:H+ (CitM) Citrate-Ca2+:H+ (CitH) Symporter (CitMHS) Family

The two characterized members of the CitMHS family are both citrate uptake permeases from Bacillus subtilis. CitM is believed to transport a citrate2--Mg2+ complex in symport with one H+ per Mg2+-citrate while CitH apparently transports a citrate2--Ca2+ complex in symport with protons (Boorsma et al., 1996; Krom et al., 2000). The cation specificity of CitM is: Mg2+, Mn2+, Ba2+, Ni2+, Co2+, Ca2+ and Zn2+ with an order of preference in this order. CitM is highly specific for citrate and D-isocitrate and does not transport other di- and tri-carboxylates including succinate, L-isocitrate, cis-aconitate and tricarballylate (Li and Pajor, 2002; Warner and Lolkema, 2002). For CitH, the cation specificity (in order of preference) is: Ca2+, Ba2+ and Sr2+ (Krom et al., 2000). The two proteins are 60% identical, contain about 400 amino acyl residues and possess twelve putative transmembrane spanners. A CitM homologue in S. mutans transports citrate conjugated to Fe2+ or Mn2+ but not Ca2+, Mg2+ or Ni2+ (Korithoski et al., 2005).

The CitMHS family belongs within the IT superfamily (Prakash et al., 2003; Rabus et al., 1999). Members of this family are found in Gram-positive and Gram-negative bacteria, archaea and possibly in eukaryotes. These proteins all probably arose by an internal gene duplication event.

The transport reactions catalyzed by (1) CitM and (2) CitH, respectively, are:

(1) Citrate &149; Mg (out) + nH+ (out) → Citrate &149; Mg (in) + nH+ (in)

(2) Citrate (out) + nH+ (out) → Citrate (in) + nH+

(3) Citrate &149; Ca2+ (out) + nH+ (out) → Citrate &149; Ca2+ (in) + nH+ (in)